ARMC10 (Homo sapiens): relations recorded in Comparative Toxicogenomics Database
Gene-to-gene relations here were derived automatically, often by joining two papers through a shared chemical. They need not mean that one gene acts on the other.

ARMC10 has its expression controlled by ESR2 [PMID 20884965].
ARMC10 is affected by (+)-catechin [PMID 24763279]; CGP 52608 [PMID 28238834]; Copper [PMID 20971185]; FR900359 [PMID 37730182]; Resveratrol [PMID 23557933]; aflatoxin B1 [PMID 27153756]; atrazine [PMID 22378314]; copper(II) sulfate [PMID 19549813]; decabromodiphenyl ether [PMID 24834073]; formaldehyde [PMID 23649840]; genistein [PMID 20884965]; ivermectin [PMID 32959892]; methyl methanesulfonate [PMID 23649840]; perfluorohexanesulfonic acid [PMID 25812627]; perfluorooctane-1-sulfonic acid [PMID 25812627].
ARMC10 is in a complex with RORA.